Pathway: dTMP biosynthesis via salvage pathway
Organism: Burkholderia orbicola (strain AU 1054)

Class: Pyrimidine metabolism

Sub-pathway: dTMP from thymine
Step 1 of 2: Thymidine phosphorylase, gene deoA (Bcen_1591), UniProt Q1BV59, EC 2.4.2.4
  thymidine + phosphate = 2-deoxy-alpha-D-ribose 1-phosphate + thymine [RHEA:16037]
  Evidence for the pathway: by sequence model
